Ach
Organism: Homo sapiens
Source: CellChatDB, pathway

Members (6):
CHRM1, CHRM2, CHRM3, CHRM4, CHRM5, CHRNA7